benzo(b)fluorene
Oncorhynchus mykiss, Comparative Toxicogenomics Database, MeSH C041512

Benzo(b)fluorene results in increased activity of protein:
- CYP1A (PMID 15388268)
